Operon: tkmA to ugd operon
Species: Bacillus subtilis 168
Database: SubtiWiki

Genes in order:
1. tkmA (BSU_36260): modulator of PtkA activity
2. ptkA (BSU_36250): protein tyrosine kinase
3. ptpZ (BSU_36240): phosphotyrosine protein phosphatase, antagonist to PtkA
4. ugd (BSU_36230): UDP-glucose dehydrogenase

Repressed by: abrB
Activated by: degU, spo0A
Sigma factor: sigA
